Protein complexes predicted from mass spectrometry experiments, hu.MAP 3.0, confidence level 1 of 6 (1 is the highest)
Organism: Homo sapiens

Complex 05240.1: UBC, CAP2, ACTC1
Complex 05241.1: TMEM182, RIT1, RIT2
Complex 05242.1: AGBL2, RFLNB, NUDT5
Complex 05243.1: CD247, CZIB
Complex 05244.1: CER1, ADA
Complex 05245.1: KIN, METTL22
Complex 05246.1: FNTA, PGGT1B
Complex 05247.1: S100PBP, PCED1B
Complex 05248.1: TVP23A, YIPF1
Complex 05249.1: AANAT, CIDEB
Complex 05250.1: MEGF6, ZNF273, TOR2A, FBN3, ZNF707
Complex 05251.1: CD3E, CRYGS
Complex 05252.1: GSPT2, MKRN2
Complex 05253.1: ALX3, PRRX1
Complex 05254.1: PRMT6, LEF1
Complex 05255.1: SPANXD, SPANXB1, Q9NS26
Complex 05256.1: CYP2C9, CYP2C18, CYP2C19
Complex 05257.1: LPAR6, ABHD17A
Complex 05258.1: PCDHA12, PCDHA10
Complex 05259.1: FUS, TAF15
Complex 05260.1: ITPA, MMP28
Complex 05261.1: NICOL1, NELL2
Complex 05262.1: ITGA6, CACNA2D1
Complex 05263.1: SOCS2, SOCS5, LRRC41, LRRC28, SOCS4, ASB13, CUL5, PCMTD1, ASB2, TULP4, CISH, PCMTD2, RNF7, ASB1, WSB1
Complex 05264.1: RHBDL1, MAGI3
Complex 05265.1: AHI1, DOCK5
Complex 05266.1: SYNJ2, MDC1, RTKN2, MICALL1, SH3KBP1
Complex 05267.1: TOMM34, TSLIG3C, N4BP2, ITPKC, UHRF2, NPAS1
Complex 05268.1: JAM2, ICA1, PRXL2C, ICA1L, NELFA, PICK1
Complex 05269.1: CCNA2, RBL1, CCNA1, TICRR, HELB, SCAPER
Complex 05270.1: H1-1, NGDN, ZNF70
Complex 05271.1: PDZK1, SH2D5
Complex 05272.1: TRIM23, PABIR3, PCDHAC1, IVNS1ABP
Complex 05273.1: MECOM, ERMAP, BSDC1
Complex 05274.1: CHI3L2, PRSS8, TBC1D22B
Complex 05275.1: NEK3, STK36
Complex 05276.1: AP1AR, POTEH, POTEG, POTEA
Complex 05277.1: VPS13B, SPEF1
Complex 05278.1: GRAP2, GAB2
Complex 05279.1: DAAM2, NFATC2IP
